Compound: L-Canaline
KEGG compound C08270
Also called: Canaline

## Properties
  Formula: C4H10N2O3
  Exact mass: 134.0691
  Mol weight: 134.1338

## Cross-references
  CAS: 496-93-5
  PubChem: 10469
  ChEBI: 41401
  KNApSAcK: C00001346
  PDB-CCD: CAN[PDBj]
  NIKKAJI: J12.573C
